Chlordimeform
KEGG compound C14746
Also called: Chlorphenamidine; N'-(4-Chloro-2-methylphenyl)-N,N-dimethylformamidine

Properties
- Formula: C10H13ClN2
- Exact mass: 196.0767
- Mol weight: 196.67

Classification
- Pesticides > Obsolete pesticides > Insecticides > Others

Cross-references
- CAS: 6164-98-3
- PubChem: 17395744
- NIKKAJI: J3.083J
